drimane-phthalide derivative biosynthetic gene cluster (FunBGCs FBGC00687)

Organism: Annulohypoxylon moriforme CBS 123579
Core enzymes: NR-PKS, TC (Pyr4), PT (DMATS)

Genes, in cluster order
- mfmA (F4805DRAFT_29954; KAI1452412.1): cytochrome P450 monooxygenase MfmA
- mfmB (F4805DRAFT_472411; KAI1452413.1): polyketide synthase MfmB
- mfmC (F4805DRAFT_462786; KAI1452414.1): metallo-beta-lactamase-like hydrolase MfmC
- mfmD (F4805DRAFT_30118; KAI1452415.1): DMATS-type prenyltransferase MfmD
- mfmE (F4805DRAFT_462788; KAI1452416.1): methyltransferase MfmE
- mfmF (F4805DRAFT_472414; KAI1452417.1): cytochrome P450 monooxygenase MfmF
- mfmG (F4805DRAFT_30153; KAI1452418.1): glucose-methanol-choline family oxidoreductase MfmG
- mfmH (F4805DRAFT_30178; KAI1452419.1): terpene cyclase MfmH
- mfmI (F4805DRAFT_30156; KAI1452420.1): transcription factor MfmI
- mfmJ (F4805DRAFT_30196; KAI1452421.1): short-chain dehydrogenase/reductase MfmJ
- mfmK (F4805DRAFT_30213; KAI1452422.1): transcription factor MfmK

References: PMID 38404388, doi:10.1039/D3SC06001B